Organism: Homo sapiens

Regulation collected from pathway and interaction resources:
MYC (Myc proto-oncogene protein) inhibits [this gene product] [SPIKE; PMID 17093053]

Intercellular roles and location: intracellular

Target: ZNF362
Identifier: Q5T0B9
Protein name: Zinc finger protein 362